SynGO synapse annotation of Synpo
Organism: Mus musculus
Type: Gene Ontology causal activity model
Rationale: knock-out of synaptopodin affects synaptic transmission. Fig. 4: Reduced hippocampal LTP Field excitatory postsynaptic potentials (fEPSP) measured in the CA1 stratum radiatum were evoked by stimulation of the Schaffer collateral commissural afferents in KO animals. 14/3/2017 Pim - The postsynaptic element of the annotation comes from the exclusive localization of SYNPO at the postsynaptic spine apparatus. Interfering with SYNPO expression is therefore inferred to regulate synaptic transmission via a postsynaptic mechanism (also spine apparatus is missing here).. Experimental description: Wild-type (male; n 5) and mutant mice (male; n 5) were deeply anesthetized with an overdose of Nembutal (300 mgkg body weight) (p. 10494)...

Annotated activities:
1. activity of Synpo [electrophysiology assay, field potential recording, knockout: PMID 12928494]
   part of: postsynaptic modulation of chemical synaptic transmission (occurs in glutamatergic synapse (part of hippocampal formation)) [PMID 12928494]
2. activity of Synpo [electrophysiology assay, field potential recording, knockout: PMID 12928494]
   part of: postsynaptic modulation of chemical synaptic transmission (occurs in Schaffer collateral - CA1 synapse) [PMID 12928494]

Gene products: Synpo